Pathway figure: Lipid pathway dysfunction is prevalent in patients with Parkinson’s disease
Paper: Lipid pathway dysfunction is prevalent in patients with Parkinson’s disease. Jasmin Galper, et al. Brain. 2022 Oct;145(10):3472-3487. PMC9586542, F6
Text mining of the figure suggests these Homo sapiens genes: GALC, DGKQ, PC, TG

Caption: Implicated lipids are metabolically linked in Parkinson’s disease risk gene pathways. Pathway analysis was performed to generate a metabolic map of the main lipid classes implicated in the discrimination of Parkinson’s disease patients and LRRK2 carriers from controls. The resulting map indicated that most implicated lipids were highly integrated and were in metabolic pathways that included enzymes encoded by Parkinson’s disease risk genes (GBA1, GALC, SMPD1, PLA2G6 and DGKQ). GCase = glucocerebrosidase; GALCase = galactoceramidase; SMase = sphingomyelinase; CaI-PLA2 = 85/88 kDa calcium-independent phospholipase A2; PA = phosphatidic acid; PI(4)P = phosphatidylinositol-4-phosphate. #PG is formed from PA in a three-step reaction pathway.
